Mechanisms of action of lipopolysaccharide (LPS) as a sepsis inducer
Marine Compounds with Therapeutic Potential in Gram-Negative Sepsis. Tamara Solov’eva, et al. Mar Drugs. 2013 Jun;11(6):2216-2229. PMC3721230, F1

Mechanisms of action of lipopolysaccharide (LPS) as a sepsis inducer. LPS is recognized by Toll-like receptor 4 (TLR-4) on animal’s immune cells. Recognition is aided by two accessory proteins known as CD14 and MD-2. Stimulation of TLR-4 triggers reaction with the adaptor molecule MyD88 (myeloid differentiation primary-response protein 88). The MyD88-depending signaling pathway leads to the activation of nuclear factor-κβ (NF-κβ), which regulates the expression of target genes that encode pro-inflammatory mediators. The overstimulation of receptors may lead to uncontrolled general inflammation and eventually to sepsis.

Possible Homo sapiens genes, matched automatically to the figure's text: CD14, MYD88, TNF
